Model of non‐glycolytic metabolism interaction in astroglial and neuronal cells
The potential contribution of impaired brain glucose metabolism to congenital Zika syndrome. Javier Gilbert‐Jaramillo, et al. J Anat. 2019 Sep;235(3):468-480. PMC6704275, Figure 4

Model of non‐glycolytic metabolism interaction in astroglial and neuronal cells. In the presence of glucose, free fatty acids in the brain are taken up and oxidised by astroglial and neuronal cells to produce ATP via Krebs cycle/OxPhos as a supplementary energy source. Potentially, MCFA are mainly oxidised in neurons and other fatty acids in astroglial cells (dark green pathways). Under glucose deprivation: (1) astroglial cells can conduct ketogenesis to provide fast energetic substrates to neurons (light green pathway) and (2) ketone bodies from the bloodstream are taken up and oxidised by brain cells, providing up to ~70% of the energetic requirements (blue pathways). (3) Glutamate/glutamine is necessary to regulate the Krebs cycle, playing a major role in the communication of astroglia and neurons by processing excessive synaptic glutamate and providing amino acid glutamine. Also, but to a lesser extent, astroglial produced alpha‐ketoglutarate can be converted into glutamate to promote neurotransmitter and/or neuronal energetic by‐product release (mustard coloured pathways). (5). Neurotransmitter GABA can also be converted into a Krebs cycle metabolite depending on the needs of the mitochondrial Krebs cycle (red coloured pathway).
